N-formyl peptide receptor 3 (gene FPR3, UniProt P25089, HMDBP07689, locus 19q13.3-q13.4); also called FMLP-R-II, FMLP-related receptor II, Formyl peptide receptor-like 2

Organism: Homo sapiens
Location: Cell membrane; Multi-pass membrane protein
General function: Involved in G-protein coupled receptor protein signaling pathway
Specific function: Low affinity receptor for N-formyl-methionyl peptides, which are powerful neutrophils chemotactic factors. Binding of FMLP to the receptor causes activation of neutrophils. This response is mediated via a G-protein that activates a phosphatidylinositol-calcium second messenger system
Domains: 7tm_1 (PF00001)

Associated metabolites
Calcium

Gene Ontology
Component: integral to membrane; cell part; intrinsic to membrane; membrane part
Function: n-formyl peptide receptor activity; peptide receptor activity, g-protein coupled; peptide receptor activity; receptor activity; molecular transducer activity; signal transducer activity
Process: signaling; signaling pathway; cell surface receptor linked signaling pathway; g-protein coupled receptor protein signaling pathway

References
PMID 15489334, PMID 1612600, PMID 8198572